Chorismate biosynthesis in Legionella pneumophila (strain Lens)

Class: Metabolic intermediate biosynthesis

Sub-pathway: chorismate from D-erythrose 4-phosphate and phosphoenolpyruvate
Step 2 of 7: 3-dehydroquinate synthase, gene aroB (lpl0964), UniProt Q5WXX5, EC 4.2.3.4
  7-phospho-2-dehydro-3-deoxy-D-arabino-heptonate = 3-dehydroquinate + phosphate [RHEA:21968]
  Cofactors: Co(2+), Zn(2+), NAD(+)
  Location: Cytoplasm
  Evidence for the pathway: by sequence model
Step 3 of 7: 3-dehydroquinate dehydratase, gene aroQ (lpl0506), UniProt Q5WZ76, EC 4.2.1.10
  3-dehydroquinate = 3-dehydroshikimate + H2O [RHEA:21096]
  Function: Catalyzes a trans-dehydration via an enolate intermediate.
  Evidence for the pathway: by sequence model
Step 4 of 7: Shikimate dehydrogenase (NADP(+)), gene aroE (lpl2723), UniProt Q5WT02, EC 1.1.1.25
  shikimate + NADP(+) = 3-dehydroshikimate + NADPH + H(+) [RHEA:17737]
  Function: Involved in the biosynthesis of the chorismate, which leads to the biosynthesis of aromatic amino acids. Catalyzes the reversible NADPH linked reduction of 3-dehydroshikimate (DHSA) to yield shikimate (SA).
  Evidence for the pathway: by sequence model
Step 5 of 7: Shikimate kinase, gene aroK (lpl0963), UniProt Q5WXX6, EC 2.7.1.71
  shikimate + ATP = 3-phosphoshikimate + ADP + H(+) [RHEA:13121]
  Cofactors: Mg(2+)
  Location: Cytoplasm
  Evidence for the pathway: by sequence model
Step 6 of 7: 3-phosphoshikimate 1-carboxyvinyltransferase, gene aroA (lpl1370), UniProt Q5WWS9, EC 2.5.1.19
  3-phosphoshikimate + phosphoenolpyruvate => 5-O-(1-carboxyvinyl)-3-phosphoshikimate + phosphate [RHEA:21256]
  Location: Cytoplasm
  Evidence for the pathway: by sequence model
Step 7 of 7: Chorismate synthase, gene aroC (lpl2222), UniProt Q5WUE6, EC 4.2.3.5
  5-O-(1-carboxyvinyl)-3-phosphoshikimate = chorismate + phosphate [RHEA:21020]
  Cofactors: FMNH2
  Function: Catalyzes the anti-1,4-elimination of the C-3 phosphate and the C-6 proR hydrogen from 5-enolpyruvylshikimate-3-phosphate (EPSP) to yield chorismate, which is the branch point compound that serves as the starting substrate for the three terminal pathways of aromatic amino acid biosynthesis. This reaction introduces a second double bond into the aromatic ring system.
  Evidence for the pathway: by sequence model
